Curated chemical-gene interactions, Comparative Toxicogenomics Database
Organism: Mus musculus

The compound results in decreased expression of protein:
- G6pdx, Myc, Slc2a1 (PMID 23682840)

The compound results in decreased phosphorylation of protein:
- Eif4ebp1, Rps6kb1 (PMID 23682840)

The compound results in decreased expression of mRNA:
- Nrf1 (PMID 23682840)

Interactions in context:
- the compound results in increased phosphorylation of and results in decreased activity of MTOR protein (PMID 23682840)

Effects on cell and tissue processes:
- the compound results in decreased leukocyte activation involved in immune response, in Spleen, Leukocytes (PMID 23682840)
- the compound results in increased oxidative phosphorylation, in Spleen, Leukocytes (PMID 23682840)
- the compound results in decreased pentose-phosphate shunt, oxidative branch, in Spleen, Leukocytes (PMID 23682840)
- the compound results in decreased positive regulation of fatty acid oxidation, in Spleen, Leukocytes (PMID 23682840)
- the compound results in decreased positive regulation of glycolytic process, in Spleen, Leukocytes (PMID 23682840)

Compound: manganese tetrakis-(N-ethyl-2 pyridyl) porphyrin (MeSH C520506)
